MNXR137083: Biuret transport via proton symport

Reaction: PMF (MNXM01) [side 1] + biuret (MNXM1545) [side 1] = PMF (MNXM01) [side 2] + biuret (MNXM1545) [side 2]
Mass and charge balanced. Transport between compartments.
Compounds:
- PMF (MNXM01; mnx:PMF), H, charge 1, SMILES [H+]
- biuret (MNXM1545; chebi:18138), C2H5N3O2, charge 0, SMILES NC(=O)NC(N)=O

The same reaction in each source database:
- ModelSEED rxn12564 (Biuret transport via proton symport): H+ [outside] + Biuret [outside] = H+ [inside] + Biuret [inside]
